HMGCLL1, 3-hydroxymethyl-3-methylglutaryl-CoA lyase-like 1 (Homo sapiens)

Lipid-related gene in the LIPID MAPS Proteome Database (LMP012359). Gene ID 54511. UniProt Q8TB92, Q9NT06, O95896.

Synonyms: er-cHL; bA418P12.1;
Map Location: 6p12.1
BioCyc pathways: leucine degradation I
GO function: catalytic activity (IEA)
Domains: Aldolase-type TIM barrel; Pyruvate carboxyltransferase